A short latency vestibulomasseteric reflex evoked by electrical stimulation over the mastoid in healthy humans
A short latency vestibulomasseteric reflex evoked by electrical stimulation over the mastoid in healthy humans. Franca Deriu, et al. J Physiol. 2003 Nov 15;553(Pt 1):267-279. PMC2343496, F6

The masseter response to EVS could be generated on the ipsilateral masseter muscle by an uncrossed pathway; the same response is generated on the contralateral muscle by a crossed pathway. This vestibulo-trigeminal connection could be mediated by an inhibitory interneurone located in a relay station at the brainstem level. Possible brainstem relay stations are indicated in the figure.
